Reaction: NAD+ + NH3 + 2-Oxoadipate <-> NADH + H+ + H2O + 2-Aminomuconate (SABIO-RK)
Pathways: Metabolic pathways; Tryptophan metabolism
KEGG Reaction: R01937